artnb (ZFIN:ZDB-GENE-070705-129)
Organism: Danio rerio
Type: Gene Ontology causal activity model

Annotated activities:
- artnb acts causally upstream of or within branchiomeric skeletal muscle development [PMID 21490065]